Isopentenyl diphosphate biosynthesis via DXP pathway in Botryococcus braunii (Green alga)

Class: Isoprenoid biosynthesis

Sub-pathway: isopentenyl diphosphate from 1-deoxy-D-xylulose 5-phosphate
Step 6 of 6: 4-hydroxy-3-methylbut-2-enyl diphosphate reductase, chloroplastic, gene HDR, UniProt A0A2Z5WA18, EC 1.17.7.4
  dimethylallyl diphosphate + 2 oxidized [2Fe-2S]-[ferredoxin] + H2O = (2E)-4-hydroxy-3-methylbut-2-enyl diphosphate + 2 reduced [2Fe-2S]-[ferredoxin] + 2 H(+) [RHEA:24825] PMID:29725892
  isopentenyl diphosphate + 2 oxidized [2Fe-2S]-[ferredoxin] + H2O = (2E)-4-hydroxy-3-methylbut-2-enyl diphosphate + 2 reduced [2Fe-2S]-[ferredoxin] + 2 H(+) [RHEA:24488] PMID:29725892
  Cofactors: [4Fe-4S] cluster
  Location: Plastid, chloroplast stroma
  Function: Enzyme of the plastid non-mevalonate pathway for isoprenoid biosynthesis that converts 1-hydroxy-2-methyl-2-(E)-butenyl 4-diphosphate into isopentenyl diphosphate (IPP) and dimethylallyl diphosphate (DMAPP).
  Evidence for the pathway: curator inference
